EC 3.4.22.15: cathepsin L (BRENDA) (part 13 of 22)

IC50 (continued):
- 0.0625 mM for N-[4-(1H-benzimidazol-2-yl)phenyl]-2,2-diphenylacetamide (pH 7.4, 37°C); Homo sapiens [Jefferson 2016]
- 0.0655 mM for 4-[8-(2,4-diphenyl-1H-imidazol-5-yl)dibenzo[b,d]furan-2-yl]-2,5-diphenyl-1H-imidazole) (pH 7.4, 37°C); Homo sapiens [Jefferson 2016]
- 0.074 mM for 2-(4-methoxyphenyl)-4-[8-[2-(4-methoxyphenyl)-4-phenyl-1H-imidazol-5-yl]dibenzo[b,d]furan-2-yl]-5-phenyl-1H-imidazole (pH 7.4, 37°C); Homo sapiens [Jefferson 2016]
- 0.0808 mM for 2-(1,3-benzodioxol-5-yl)-5-phenyl-4-[4-(phenylsulfanyl)phenyl]-1H-imidazole (pH 7.4, 37°C); Homo sapiens [Jefferson 2016]
- 0.0818 mM for 2-(4-methoxyphenyl)-5-phenyl-4-[4-(phenylsulfanyl)phenyl]-1H-imidazole (pH 7.4, 37°C); Homo sapiens [Jefferson 2016]
- 0.0834 mM for 4-amino-N-(4-[6-[(4-aminobenzoyl)amino]-1H-benzimidazol-2-yl]phenyl)benzamide (pH 7.4, 37°C); Homo sapiens [Jefferson 2016]
- 0.0847 mM for 4,4'-[methanediylbis(1H-benzimidazole-5,2-diyl)]dianiline (pH 7.4, 37°C); Homo sapiens [Jefferson 2016]
- 0.0862 mM for N-[4-(5-benzoyl-1H-benzimidazol-2-yl)phenyl]-2-chlorobenzamide (pH 7.4, 37°C); Homo sapiens [Jefferson 2016]
- 0.0863 mM for 2-(3,4-dimethoxyphenyl)-5-phenyl-4-[4-(phenylsulfanyl)phenyl]-1H-imidazole (pH 7.4, 37°C); Homo sapiens [Jefferson 2016]
- 0.0865 mM for 4-(4-[8-[2-(4-carboxyphenyl)-4-phenyl-1H-imidazol-5-yl]dibenzo[b,d]furan-2-yl]-5-phenyl-1H-imidazol-2-yl)benzoic acid (pH 7.4, 37°C); Homo sapiens [Jefferson 2016]
- 0.087 mM for 2,6-dimethoxy-4-[5-phenyl-4-[4-(phenylsulfanyl)phenyl]-1H-imidazol-2-yl]phenol (pH 7.4, 37°C); Homo sapiens [Jefferson 2016]
- 0.08835 mM for 4-[4-(5,5-dioxidodibenzo[b,d]thiophen-2-yl)-5-phenyl-1H-imidazol-2-yl]-2,6-dimethoxyphenol (pH 7.4, 37°C); Homo sapiens [Jefferson 2016]
- 0.0888 mM for 5-phenyl-4-[4-(phenylsulfanyl)phenyl]-2-(3,4,5-trimethoxyphenyl)-1H-imidazole (pH 7.4, 37°C); Homo sapiens [Jefferson 2016]
- 0.0922 mM for 4-[(E)-benzylideneamino]-N-[4-[6-([4-[(E)-benzylideneamino]benzoyl]amino)-1H-benzimidazol-2-yl]phenyl]benzamide (pH 7.4, 37°C); Homo sapiens [Jefferson 2016]
- 0.0927 mM for 2-(acetylamino)-N-[4-(6-[[2-(acetylamino)benzoyl]amino]-1H-benzimidazol-2-yl)phenyl]benzamide (pH 7.4, 37°C); Homo sapiens [Jefferson 2016]
- 0.0972 mM for bis[2-(4-aminophenyl)-1H-benzimidazol-5-yl]methanone (pH 7.4, 37°C); Homo sapiens [Jefferson 2016]
- 0.0981 mM for 5-phenyl-4-[4-(phenylsulfanyl)phenyl]-2-(2,4,5-trimethoxyphenyl)-1H-imidazole (pH 7.4, 37°C); Homo sapiens [Jefferson 2016]
- 0.0997 mM for 4-[5-phenyl-4-[4-(phenylsulfanyl)phenyl]-1H-imidazol-2-yl]phenol (pH 7.4, 37°C); Homo sapiens [Jefferson 2016]
- 0.1 mM for diethyl-cyanamide (IC50 is above 0.1 mM); Homo sapiens [Falgueyret 2001]
- 0.1 mM for L-3-trans-propylcarbamoyloxirane-2-carbonyl-L-isoleucyl-L-proline (IC50 above 0.1 mM, at pH 5.0 and 22°C); Trypanosoma brucei [Steverding 2012]
- 0.109 mM for 2,6-dimethoxy-4-[4-(4-phenoxyphenyl)-5-phenyl-1H-imidazol-2-yl]phenol (pH 7.4, 37°C); Homo sapiens [Jefferson 2016]
- 0.25 mM for methyl (13alpha,17alpha,20S,24Z)-3-hydroxylanosta-7,24-dien-26-oate (IC50 above 0.25 mM, at pH 5.5 and 37°C); Homo sapiens [Ramalho 2014]
- 0.5 mM for (2E)-[(3E)-28-methoxy-28-oxours-12-en-3-ylidene]acetic acid (IC50 above 0.5 mM, at pH 5.5 and 37°C); Homo sapiens [Ramalho 2014]
- 0.5 mM for methyl (3Z,13alpha,17alpha,20S,24Z)-3-(hydroxyimino)lanosta-7,24-dien-26-oate (IC50 above 0.5 mM, at pH 5.5 and 37°C); Homo sapiens [Ramalho 2014]
- for (3-[[2-cyano-7-(2-cyclohexylethyl)-7H-pyrrolo[2,3-d]pyrimidin-6-yl]methoxy]phenyl)acetic acid (KI value is above 5 microM, inhibition profiles are determined by a fluorometric assay with recombinant CAT L employing Z-Phe-Arg-7-amido-4-methylcoumarin as synthetic substrate); Homo sapiens [Irie 2008a]
- for 2-cyano-4-[(6,8-dioxaspiro[3.5]non-7-ylmethyl)amino]-N-methyl-6-[(1-methylpiperidin-4-yl)methoxy]pyrimidine-5-carboxamide (IC50 is above 0.001 mM, determined by a fluorometric assay with recombinant catL employing Z-Phe-Arg-7-amido-4-methylcoumarin as synthetic substrate); Homo sapiens [Irie 2008c]
- for 2-cyano-4-[(cyclohexylmethyl)amino]-N-(2-phenylethyl)pyrimidine-5-carboxamide (IC50 is above 0.002 mM, inhibition are determined by a fluorometric assay with recombinant Cat L); Homo sapiens [Irie 2008b]
- for 2-cyano-4-[[(4,4-difluorocyclohexyl)methyl]amino]-N-(2-phenylethyl)pyrimidine-5-carboxamide (IC50 is above 0.003 mM, inhibition are determined by a fluorometric assay with recombinant Cat L); Homo sapiens [Irie 2008b]
- for 2-cyano-4-[[(4,4-dimethylcyclohexyl)methyl]amino]-N-(2-phenylethyl)pyrimidine-5-carboxamide (IC50 is above 0.003 mM inhibition are determined by a fluorometric assay with recombinant Cat L); Homo sapiens [Irie 2008b]
- for 2-cyano-N-(2-phenylethyl)-4-[(spiro[2.5]oct-6-ylmethyl)amino]pyrimidine-5-carboxamide (IC50 is above 0.003 mM inhibition are determined by a fluorometric assay with recombinant Cat L); Homo sapiens [Irie 2008b]
- for 2-cyano-N-(4,5-dimethoxybiphenyl-2-yl)-4-[(spiro[2.5]oct-6-ylmethyl)amino]pyrimidine-5-carboxamide (IC50 is above 0.003 mM inhibition are determined by a fluorometric assay with recombinant Cat L); Homo sapiens [Irie 2008b]
- for 3-[[2-cyano-7-(2-cyclohexylethyl)-7H-pyrrolo[2,3-d]pyrimidin-6-yl]methoxy]benzamide (KI value is above 1 microM, inhibition profiles are determined by a fluorometric assay with recombinant CAT L employing Z-Phe-Arg-7-amido-4-methylcoumarin as synthetic substrate); Homo sapiens [Irie 2008a]
- for 4-[[2-cyano-7-(2-cyclohexylethyl)-7H-pyrrolo[2,3-d]pyrimidin-6-yl]methoxy]benzamide (KI value is above 1 microM, inhibition profiles are determined by a fluorometric assay with recombinant CAT L employing Z-Phe-Arg-7-amido-4-methylcoumarin as synthetic substrate); Homo sapiens [Irie 2008a]
- for 4-[[2-cyano-7-(2-cyclohexylethyl)-7H-pyrrolo[2,3-d]pyrimidin-6-yl]methoxy]benzoic acid (KI value is above 2 microM, inhibition profiles are determined by a fluorometric assay with recombinant CAT L employing Z-Phe-Arg-7-amido-4-methylcoumarin as synthetic substrate); Homo sapiens [Irie 2008a]
- for 6-(4-chlorobenzyl)-7-(2-cyclooctylethyl)-7H-pyrrolo[2,3-d]pyrimidine-2-carbonitrile (KI value is above 1 microM, inhibition profiles are determined by a fluorometric assay with recombinant CAT L employing Z-Phe-Arg-7-amido-4-methylcoumarin as synthetic substrate); Homo sapiens [Irie 2008a]
- for 6-(4-chlorobenzyl)-7-(2-piperidin-1-ylethyl)-7H-pyrrolo[2,3-d]pyrimidine-2-carbonitrile (KI value is above 1 microM, inhibition profiles are determined by a fluorometric assay with recombinant CAT L employing Z-Phe-Arg-7-amido-4-methylcoumarin as synthetic substrate); Homo sapiens [Irie 2008a]
- for 6-(4-chlorobenzyl)-7-(3-cyclohexylpropyl)-7H-pyrrolo[2,3-d]pyrimidine-2-carbonitrile (KI value is above 1 microM, inhibition profiles are determined by a fluorometric assay with recombinant CAT L employing Z-Phe-Arg-7-amido-4-methylcoumarin as synthetic substrate); Homo sapiens [Irie 2008a]
- for 6-(4-chlorobenzyl)-7-(4,4-dimethylpentyl)-7H-pyrrolo[2,3-d]pyrimidine-2-carbonitrile (KI value is above 1 microM, inhibition profiles are determined by a fluorometric assay with recombinant CAT L employing Z-Phe-Arg-7-amido-4-methylcoumarin as synthetic substrate); Homo sapiens [Irie 2008a]
- for 6-[[4-(1-acetyl-1,2,3,6-tetrahydropyridin-4-yl)phenoxy]methyl]-7-(2-cyclohexylethyl)-7H-pyrrolo[2,3-d]pyrimidine-2-carbonitrile (KI value is above 1 microM, inhibition profiles are determined by a fluorometric assay with recombinant CAT L employing Z-Phe-Arg-7-amido-4-methylcoumarin as synthetic substrate); Homo sapiens [Irie 2008a]
- for 6-[[4-(1-acetylpiperidin-4-yl)phenoxy]methyl]-7-(2-cyclohexylethyl)-7H-pyrrolo[2,3-d]pyrimidine-2-carbonitrile (KI value is above 4 microM, inhibition profiles are determined by a fluorometric assay with recombinant CAT L employing Z-Phe-Arg-7-amido-4-methylcoumarin as synthetic substrate); Homo sapiens [Irie 2008a]
- for 6-[[4-(4-acetyl-1,4-diazepan-1-yl)phenoxy]methyl]-7-(2-cyclohexylethyl)-7H-pyrrolo[2,3-d]pyrimidine-2-carbonitrile (IC50 is above 1 M, with Z-Phe-Arg-7-amido-4-methylcoumarin as substrate); Homo sapiens [Irie 2008d]
- for 6-[[4-(4-acetylpiperazin-1-yl)-2-fluorophenoxy]methyl]-7-(2-cyclohexylethyl)-7H-pyrrolo[2,3-d]pyrimidine-2-carbonitrile (IC50 is above 0.01 mM, Z-Phe-Arg-7-amino-4-methylcumarin as substrate); Rattus norvegicus [Irie 2008d]
- for 6-[[4-(4-acetylpiperazin-1-yl)-3-fluorophenoxy]methyl]-7-(2-cyclohexylethyl)-7H-pyrrolo[2,3-d]pyrimidine-2-carbonitrile (IC50 is above 1 M, with Z-Phe-Arg-7-amido-4-methylcoumarin as substrate); Homo sapiens [Irie 2008d]
- for 6-[[4-(4-acetylpiperazin-1-yl)phenoxy]methyl]-7-(2-cycloheptylethyl)-7H-pyrrolo[2,3-d]pyrimidine-2-carbonitrile (IC50 is above 2 M, with Z-Phe-Arg-7-amido-4-methylcoumarin as substrate); Homo sapiens [Irie 2008d]
- for 6-[[4-(4-acetylpiperazin-1-yl)phenoxy]methyl]-7-(2-cyclohexylethyl)-7H-pyrrolo[2,3-d]pyrimidine-2-carbonitrile (IC50 is above 0.01 mM, Z-Phe-Arg-7-amino-4-methylcumarin as substrate); Rattus norvegicus [Irie 2008d]
- for 6-[[4-(4-acetylpiperazin-1-yl)phenoxy]methyl]-7-(2-cyclohexylethyl)-7H-pyrrolo[2,3-d]pyrimidine-2-carbonitrile (KI value is above 4 microM, inhibition profiles are determined by a fluorometric assay with recombinant CAT L employing Z-Phe-Arg-7-amido-4-methylcoumarin as synthetic substrate); Homo sapiens [Irie 2008a]
- for 6-[[4-(4-acetylpiperazin-1-yl)phenoxy]methyl]-7-[2-(4,4-difluorocyclohexyl)ethyl]-7H-pyrrolo[2,3-d]pyrimidine-2-carbonitrile (IC50 is above 0.01 mM, Z-Phe-Arg-7-amino-4-methylcumarin as substrate); Rattus norvegicus [Irie 2008d]
- for 6-[[4-(4-acetylpiperazin-1-yl)phenoxy]methyl]-7-[2-(4-chlorophenyl)ethyl]-7H-pyrrolo[2,3-d]pyrimidine-2-carbonitrile (IC50 is above 1 M, with Z-Phe-Arg-7-amido-4-methylcoumarin as substrate); Homo sapiens [Irie 2008d]
- for 7-(2-cyclohexylethyl)-6-(4-methoxybenzyl)-7H-pyrrolo[2,3-d]pyrimidine-2-carbonitrile (KI value is above 1 microM, inhibition profiles are determined by a fluorometric assay with recombinant CAT L employing Z-Phe-Arg-7-amido-4-methylcoumarin as synthetic substrate); Homo sapiens [Irie 2008a]
- for 7-(2-cyclohexylethyl)-6-(cyclohexylmethyl)-7H-pyrrolo[2,3-d]pyrimidine-2-carbonitrile (KI value is above 1 microM, inhibition profiles are determined by a fluorometric assay with recombinant CAT L employing Z-Phe-Arg-7-amido-4-methylcoumarin as synthetic substrate); Homo sapiens [Irie 2008a]
- for 7-(2-cyclohexylethyl)-6-(phenoxymethyl)-7H-pyrrolo[2,3-d]pyrimidine-2-carbonitrile (KI value is above 1 microM, inhibition profiles are determined by a fluorometric assay with recombinant CAT L employing Z-Phe-Arg-7-amido-4-methylcoumarin as synthetic substrate); Homo sapiens [Irie 2008a]
- for 7-(2-cyclohexylethyl)-6-[(phenylamino)methyl]-7H-pyrrolo[2,3-d]pyrimidine-2-carbonitrile (KI value is above 1 microM, inhibition profiles are determined by a fluorometric assay with recombinant CAT L employing Z-Phe-Arg-7-amido-4-methylcoumarin as synthetic substrate); Homo sapiens [Irie 2008a]
- for 7-(2-cyclohexylethyl)-6-[(pyridin-2-ylsulfanyl)methyl]-7H-pyrrolo[2,3-d]pyrimidine-2-carbonitrile (KI value is above 1 microM, inhibition profiles are determined by a fluorometric assay with recombinant CAT L employing Z-Phe-Arg-7-amido-4-methylcoumarin as synthetic substrate); Homo sapiens [Irie 2008a]
- for 7-(2-cyclohexylethyl)-6-[[methyl(phenyl)amino]methyl]-7H-pyrrolo[2,3-d]pyrimidine-2-carbonitrile (KI value is above 1 microM, inhibition profiles are determined by a fluorometric assay with recombinant CAT L employing Z-Phe-Arg-7-amido-4-methylcoumarin as synthetic substrate); Homo sapiens [Irie 2008a]
- for CLIK-148 (IC50 value is below 0.0001 mM, in 1 mM EDTA, 5 mM cysteine at pH 5.5); Homo sapiens [Beavers 2008]
- for N-(4-[[2-cyano-7-(2-cyclohexylethyl)-7H-pyrrolo[2,3-d]pyrimidin-6-yl]methoxy]phenyl)acetamide (KI value is above 1 microM, inhibition profiles are determined by a fluorometric assay with recombinant CAT L employing Z-Phe-Arg-7-amido-4-methylcoumarin as synthetic substrate); Homo sapiens [Irie 2008a]
- for N-(4-[[2-cyano-7-(2-cyclohexylethyl)-7H-pyrrolo[2,3-d]pyrimidin-6-yl]methoxy]phenyl)propanamide (KI value is above 1 microM, inhibition profiles are determined by a fluorometric assay with recombinant CAT L employing Z-Phe-Arg-7-amido-4-methylcoumarin as synthetic substrate); Homo sapiens [Irie 2008a]

KM:
- 0.000037 mM for Abz-PRKQLAT-acetyl-K-AARKSAK-Dnp (pH and temperature not specified in the publication); Homo sapiens [Adams-Cioaba 2011]
- 0.000063 mM for Abz-PRKQLATKAARKSAK-Dnp (pH and temperature not specified in the publication); Homo sapiens [Adams-Cioaba 2011]
- 0.000073 mM for Abz-PRKQLATKAAR-dimethyl-K-SAK-Dnp (pH and temperature not specified in the publication); Homo sapiens [Adams-Cioaba 2011]
- 0.00013 mM for 2-aminobenzoyl-Lys-Leu-Arg-Ser-Ile-Lys-Gln-N-(2,4-dinitrophenyl)ethylenediamine; Homo sapiens [Puzer 2004]
- 0.00013 mM for 2-aminobenzoyl-Lys-Leu-Arg-Ser-Val-Lys-Gln-N-(2,4-dinitrophenyl)ethylenediamine; Homo sapiens [Puzer 2004]
- 0.00014 mM for 2-aminobenzoyl-Lys-Leu-Arg-Ser-His-Lys-Gln-N-(2,4-dinitrophenyl)ethylenediamine; Homo sapiens [Puzer 2004]
- 0.00015 mM for 2-aminobenzoyl-Lys-Leu-Arg-Ser-Ser-Lys-Gln-N-(2,4-dinitrophenyl)ethylenediamine; Homo sapiens [Puzer 2004]
- 0.00016 mM for 2-aminobenzoyl-Arg-Leu-Arg-Ser-Ser-Lys-Gln-N-(2,4-dinitrophenyl)ethylenediamine; Homo sapiens [Puzer 2004]
- 0.00016 mM for Abz-PR-acetyl-K-QLATKAARKSAK-Dnp (pH and temperature not specified in the publication); Homo sapiens [Adams-Cioaba 2011]
- 0.00017 mM for 2-aminobenzoyl-Lys-Ile-Arg-Ser-Ser-Lys-Gln-N-(2,4-dinitrophenyl)ethylenediamine; Homo sapiens [Puzer 2004]
- 0.00017 mM for 2-aminobenzoyl-Lys-Leu-Arg-Gly-Ser-Lys-Gln-N-(2,4-dinitrophenyl)ethylenediamine; Homo sapiens [Puzer 2004]
- 0.00017 mM for 2-aminobenzoyl-Lys-Leu-Arg-Ser-Arg-Lys-Gln-N-(2,4-dinitrophenyl)ethylenediamine; Homo sapiens [Puzer 2004]
- 0.00017 mM for 2-aminobenzoyl-Lys-Leu-Ile-Ser-Ser-Lys-Gln-N-(2,4-dinitrophenyl)ethylenediamine; Homo sapiens [Puzer 2004]
- 0.00017 mM for 2-aminobenzoyl-Lys-Leu-Lys-Ser-Ser-Lys-Gln-N-(2,4-dinitrophenyl)ethylenediamine; Homo sapiens [Puzer 2004]
- 0.00018 mM for 2-aminobenzoyl-Lys-Leu-Arg-Arg-Ser-Lys-Gln-N-(2,4-dinitrophenyl)ethylenediamine; Homo sapiens [Puzer 2004]
- 0.00019 mM for 2-aminobenzoyl-Lys-Leu-Arg-Ser-Asn-Lys-Gln-N-(2,4-dinitrophenyl)ethylenediamine; Homo sapiens [Puzer 2004]
- 0.00019 mM for 2-aminobenzoyl-Lys-Leu-Arg-Ser-Gln-Lys-Gln-N-(2,4-dinitrophenyl)ethylenediamine; Homo sapiens [Puzer 2004]
- 0.0002 mM for 2-aminobenzoyl-Lys-Leu-Arg-Asn-Ser-Lys-Gln-N-(2,4-dinitrophenyl)ethylenediamine; Homo sapiens [Puzer 2004]
- 0.0002 mM for 2-aminobenzoyl-Lys-Leu-Arg-His-Ser-Lys-Gln-N-(2,4-dinitrophenyl)ethylenediamine; Homo sapiens [Puzer 2004]
- 0.00021 mM for 2-aminobenzoyl-Lys-Leu-His-Ser-Ser-Lys-Gln-N-(2,4-dinitrophenyl)ethylenediamine; Homo sapiens [Puzer 2004]
- 0.00023 mM for 2-aminobenzoyl-Ile-Leu-Arg-Ser-Ser-Lys-Gln-N-(2,4-dinitrophenyl)ethylenediamine; Homo sapiens [Puzer 2004]
- 0.00023 mM for 2-aminobenzoyl-Lys-Leu-Arg-Ser-Ala-Lys-Gln-N-(2,4-dinitrophenyl)ethylenediamine; Homo sapiens [Puzer 2004]
- 0.00023 mM for 2-aminobenzoyl-Lys-Leu-Arg-Val-Ser-Lys-Gln-N-(2,4-dinitrophenyl)ethylenediamine; Homo sapiens [Puzer 2004]
- 0.00024 mM for 2-aminobenzoyl-Lys-Leu-Arg-Ser-Gly-Lys-Gln-N-(2,4-dinitrophenyl)ethylenediamine; Homo sapiens [Puzer 2004]
- 0.00026 mM for 2-aminobenzoyl-Lys-Leu-Gly-Ser-Ser-Lys-Gln-N-(2,4-dinitrophenyl)ethylenediamine; Homo sapiens [Puzer 2004]
- 0.00026 mM for 2-aminobenzoyl-Lys-Phe-Arg-Ser-Ser-Lys-Gln-N-(2,4-dinitrophenyl)ethylenediamine; Homo sapiens [Puzer 2004]
- 0.00027 mM for 2-aminobenzoyl-Lys-Leu-Arg-Gln-Ser-Lys-Gln-N-(2,4-dinitrophenyl)ethylenediamine; Homo sapiens [Puzer 2004]
- 0.00027 mM for Abz-3-biphenyl-L-Ala-Arg-Ala-Ser-Tyr(3-NO2)-NH2 (in 50 mM Mes buffer (pH 6.0) containing 5 mM dithiothreitol, at 37°C); Homo sapiens [Legowska 2014]
- 0.00028 mM for 2-aminobenzoyl-Lys-Leu-Val-Ser-Ser-Lys-Gln-N-(2,4-dinitrophenyl)ethylenediamine; Homo sapiens [Puzer 2004]
- 0.00033 mM for L-Phe-L-Arg-7-amido-4-methylcoumarin (in 50 mM Na2HPO4, pH 6.5, 100 mM NaCl, 5 mM EDTA, 2.5 mM dithiothreitol, at 37°C); Trypanosoma brucei [Costa 2012]
- 0.00035 mM for 2-aminobenzoyl-His-Leu-Arg-Ser-Ser-Lys-Gln-N-(2,4-dinitrophenyl)ethylenediamine; Homo sapiens [Puzer 2004]
- 0.00035 mM for 2-aminobenzoyl-Lys-Leu-Arg-Ser-Pro-Lys-Gln-N-(2,4-dinitrophenyl)ethylenediamine; Homo sapiens [Puzer 2004]
- 0.00037 mM for L-Phe-L-Arg-7-amido-4-methylcoumarin (in the presence of 0.01 mg/ml heparin sulfate, in 50 mM Na2HPO4, pH 6.5, 100 mM NaCl, 5 mM EDTA, 2.5 mM dithiothreitol, at 25°C); Trypanosoma brucei [Costa 2012]
- 0.0004 mM for 2-aminobenzoyl-Lys-Leu-Arg-Ile-Ser-Lys-Gln-N-(2,4-dinitrophenyl)ethylenediamine; Homo sapiens [Puzer 2004]
- 0.00041 mM for L-Phe-L-Arg-7-amido-4-methylcoumarin (in the presence of 0.005 mg/ml heparin sulfate, in 50 mM Na2HPO4, pH 6.5, 100 mM NaCl, 5 mM EDTA, 2.5 mM dithiothreitol, at 25°C); Trypanosoma brucei [Costa 2012]
- 0.00042 mM for 2-aminobenzoyl-Lys-Tyr-Arg-Ser-Ser-Lys-Gln-N-(2,4-dinitrophenyl)ethylenediamine; Homo sapiens [Puzer 2004]
- 0.00044 mM for L-Phe-L-Arg-7-amido-4-methylcoumarin (in the presence of 0.001 mg/ml heparin sulfate, in 50 mM Na2HPO4, pH 6.5, 100 mM NaCl, 5 mM EDTA, 2.5 mM dithiothreitol, at 25°C); Trypanosoma brucei [Costa 2012]
- 0.00045 mM for 2-aminobenzoyl-Ala-Leu-Arg-Ser-Ser-Lys-Gln-N-(2,4-dinitrophenyl)ethylenediamine; Homo sapiens [Puzer 2004]
- 0.00046 mM for L-Phe-L-Arg-7-amido-4-methylcoumarin (in 50 mM Na2HPO4, pH 6.5, 100 mM NaCl, 5 mM EDTA, 2.5 mM dithiothreitol, at 25°C); Trypanosoma brucei [Costa 2012]
- 0.00047 mM for 2-aminobenzoyl-Lys-Leu-Met-Ser-Ser-Lys-Gln-N-(2,4-dinitrophenyl)ethylenediamine; Homo sapiens [Puzer 2004]
- 0.00047 mM for L-Phe-L-Arg-7-amido-4-methylcoumarin (in the presence of 0.02 mg/ml heparin sulfate, in 50 mM Na2HPO4, pH 6.5, 100 mM NaCl, 5 mM EDTA, 2.5 mM dithiothreitol, at 25°C); Trypanosoma brucei [Costa 2012]
- 0.00055 mM for 2-aminobenzoyl-Lys-Leu-Thr-Ser-Ser-Lys-Gln-N-(2,4-dinitrophenyl)ethylenediamine; Homo sapiens [Puzer 2004]
- 0.00056 mM for 2-aminobenzoyl-Lys-Leu-Gln-Ser-Ser-Lys-Gln-N-(2,4-dinitrophenyl)ethylenediamine; Homo sapiens [Puzer 2004]
- 0.00059 mM for 2-aminobenzoyl-Lys-Val-Arg-Ser-Ser-Lys-Gln-N-(2,4-dinitrophenyl)ethylenediamine; Homo sapiens [Puzer 2004]
- 0.0006 mM for 2-aminobenzoyl-Lys-Lys-epsilon-amino-caproic acid-Glu-Leu-Lys-Leu-Gln-N-(2,4-dinitrophenyl)ethylenediamine; Homo sapiens [Puzer 2004]
- 0.0007 mM for benzyloxycarbonyl-Phe-Arg-4-methylcoumarin 7-amide; Oryctolagus cuniculus [Mason 1984]
- 0.00071 mM for 2-aminobenzoyl-Asn-Leu-Arg-Ser-Ser-Lys-Gln-N-(2,4-dinitrophenyl)ethylenediamine; Homo sapiens [Puzer 2004]
- 0.00072 mM for 2-aminobenzoyl-Lys-Leu-Arg-Ser-Glu-Lys-Gln-N-(2,4-dinitrophenyl)ethylenediamine; Homo sapiens [Puzer 2004]
- 0.00075 mM for 2-aminobenzoyl-Gln-Leu-Arg-Ser-Ser-Lys-Gln-N-(2,4-dinitrophenyl)ethylenediamine; Homo sapiens [Puzer 2004]
- 0.00095 mM for 2-aminobenzoyl-Lys-Leu-Ala-Ser-Ser-Lys-Gln-N-(2,4-dinitrophenyl)ethylenediamine; Homo sapiens [Puzer 2004]
- 0.00104 mM for Abz-3-biphenyl-L-Ala-Arg-Ala-Gln-Tyr(3-NO2)-NH2 (in 50 mM Mes buffer (pH 6.0) containing 5 mM dithiothreitol, at 37°C); Homo sapiens [Legowska 2014]
- 0.0011 mM for 2-aminobenzoyl-Glu-Leu-Lys-Leu-Gln-N-(2,4-dinitrophenyl)ethylenediamine; Homo sapiens [Puzer 2004]
- 0.0011 mM for 2-aminobenzoyl-Lys-Leu-Ser-Ser-Ser-Lys-Gln-N-(2,4-dinitrophenyl)ethylenediamine; Homo sapiens [Puzer 2004]
- 0.0011 mM for benzyloxycarbonyl-Phe-Arg-4-methylcoumarin 7-amide; Cavia porcellus [McDonald 1988]
- 0.0011 mM for benzyloxycarbonyl-Phe-Arg-4-methylcoumarin 7-amide (recombinant enzyme expressed Escherichia coli); Homo sapiens [Nomura 1996]
- 0.0011 mM for benzyloxycarbonyl-Phe-Arg-7-amido-4-methylcoumarin (mutant enzyme L67Y/A205L); Homo sapiens [Lecaille 2007]
- 0.00125 mM for benzyloxycarbonyl-Phe-Arg-4-methylcoumarin 7-amide; Rattus norvegicus [Marks 1987]
- 0.0013 mM for benzyloxycarbonyl-Leu-Arg-7-amido-4-methylcoumarin (wild type enzyme); Homo sapiens [Lecaille 2007]
- 0.0014 mM for benzyloxycarbonyl-Phe-Arg-7-amido-4-methylcoumarin; Agama stellio stellio [Al-Jassabi 2000]
- 0.0015 mM for 2-aminobenzoyl-Lys-Leu-Asn-Ser-Ser-Lys-Gln-N-(2,4-dinitrophenyl)ethylenediamine; Homo sapiens [Puzer 2004]
- 0.00153 mM for Abz-3-biphenyl-L-Ala-Arg-Ala-Ala-Tyr(3-NO2)-NH2 (in 50 mM Mes buffer (pH 6.0) containing 5 mM dithiothreitol, at 37°C); Homo sapiens [Legowska 2014]
- 0.00168 mM for benzyloxycarbonyl-Phe-Arg-4-methylcoumarin 7-amide; Oncorhynchus keta [Yamashita 1990]
- 0.0017 mM for 2-aminobenzoyl-Lys-Leu-Arg-Glu-Ser-Lys-Gln-N-(2,4-dinitrophenyl)ethylenediamine; Homo sapiens [Puzer 2004]
- 0.0017 mM for benzyloxycarbonyl-Phe-Arg-4-methylcoumarin 7-amide (recombinant enzyme expressed in mouse myeloma cells); Homo sapiens [Nomura 1996]
- 0.0018 mM for benzyloxycarbonyl-Phe-Arg-4-methylcoumarin 7-amide; Oryctolagus cuniculus, Ovis aries [Mason 1986a]
- 0.0022 mM for 2-aminobenzoyl-Glu-Leu-Arg-Ser-Ser-Lys-Gln-N-(2,4-dinitrophenyl)ethylenediamine; Homo sapiens [Puzer 2004]
- 0.0022 mM for benzyloxycarbonyl-Phe-Arg-4-methylcoumarin 7-amide; Homo sapiens, Bos taurus [Baricos 1988, Mason 1986a]
- 0.0023 mM for 2-aminobenzoyl-Gly-Leu-Arg-Ser-Ser-Lys-Gln-N-(2,4-dinitrophenyl)ethylenediamine; Homo sapiens [Puzer 2004]
- 0.0024 mM for benzyloxycarbonyl-Phe-Arg-4-methylcoumarin 7-amide; Homo sapiens [Mason 1986a]
- 0.0025 mM for 2-aminobenzoyl-Glu-Glu-epsilon-amino-caproic acid-Glu-Leu-Lys-Leu-Gln-N-(2,4-dinitrophenyl)ethylenediamine; Homo sapiens [Puzer 2004]
- 0.0026 mM for 2-aminobenzoyl-Lys-Arg-Arg-Ser-Ser-Lys-Gln-N-(2,4-dinitrophenyl)ethylenediamine; Homo sapiens [Puzer 2004]
- 0.0028 mM for 2-aminobenzoyl-Lys-Met-Arg-Ser-Ser-Lys-Gln-N-(2,4-dinitrophenyl)ethylenediamine; Homo sapiens [Puzer 2004]
- 0.0034 mM for 2-aminobenzoyl-Lys-His-Arg-Ser-Ser-Lys-Gln-N-(2,4-dinitrophenyl)ethylenediamine; Homo sapiens [Puzer 2004]
- 0.0034 mM for 2-aminobenzoyl-Val-Leu-Arg-Ser-Ser-Lys-Gln-N-(2,4-dinitrophenyl)ethylenediamine; Homo sapiens [Puzer 2004]
- 0.0038 mM for 2-aminobenzoyl-Lys-Leu-Asp-Ser-Ser-Lys-Gln-N-(2,4-dinitrophenyl)ethylenediamine; Homo sapiens [Puzer 2004]
- 0.0038 mM for 2-aminobenzoyl-Lys-Trp-Arg-Ser-Ser-Lys-Gln-N-(2,4-dinitrophenyl)ethylenediamine; Homo sapiens [Puzer 2004]
- 0.0045 mM for benzyloxycarbonyl-Phe-Arg-4-methylcoumarin 7-amide; Rattus norvegicus [Mason 1986a]
- 0.0049 mM for 2-aminobenzoyl-Lys-Thr-Arg-Ser-Ser-Lys-Gln-N-(2,4-dinitrophenyl)ethylenediamine; Homo sapiens [Puzer 2004]
- 0.005 mM for 2-aminobenzoyl-Lys-Asn-Arg-Ser-Ser-Lys-Gln-N-(2,4-dinitrophenyl)ethylenediamine; Homo sapiens [Puzer 2004]
- 0.005 mM for succinyl-Ala-Phe-Lys-4-methylcoumarin 7-amide; Oryctolagus cuniculus [Mason 1984]
- 0.0055 mM for 2-aminobenzoyl-Lys-Leu-Glu-Ser-Ser-Lys-Gln-N-(2,4-dinitrophenyl)ethylenediamine; Homo sapiens [Puzer 2004]
- 0.00571 mM for benzyloxycarbonyl-L-Phe-L-Arg-7-amido-4-methylcoumarin (pH 5.5, 37°C, recombinant mature enzyme); Clonorchis sinensis [Ma 2019]
- 0.006 mM for 2-aminobenzoyl-Lys-Leu-Pro-Ser-Ser-Lys-Gln-N-(2,4-dinitrophenyl)ethylenediamine; Homo sapiens [Puzer 2004]
- 0.006 mM for benzoyl-Phe-Val-Arg-4-methylcoumarin 7-amide; Oryctolagus cuniculus [Mason 1984]
- 0.006 mM for benzyloxycarbonyl-Phe-Arg-4-methylcoumarin 7-amide; Gallus gallus [Dufour 1987]
- 0.0067 mM for 2-aminobenzoyl-Lys-Pro-Arg-Ser-Ser-Lys-Gln-N-(2,4-dinitrophenyl)ethylenediamine; Homo sapiens [Puzer 2004]
- 0.00695 mM for L-Val-L-Leu-L-Arg-7-amido-4-methylcoumarin (in 50 mM Na2HPO4, pH 6.5, 100 mM NaCl, 5 mM EDTA, 2.5 mM dithiothreitol, at 37°C); Trypanosoma brucei [Costa 2012]
- 0.007 mM for Benzyloxycarbonyl-Lys-Arg (pH 6.5); Toxoplasma gondii [Huang 2009]
- 0.007 mM for benzyloxycarbonyl-Phe-Arg-4-methylcoumarin 7-amide; Rattus norvegicus [Kirschke 1982]
- 0.00825 mM for benzyloxycarbonyl-Phe-Arg-7-amido-4-methylcoumarin; Hypophthalmichthys molitrix [Liu 2006b]
- 0.0085 mM for 2-aminobenzoyl-Lys-Gln-Arg-Ser-Ser-Lys-Gln-N-(2,4-dinitrophenyl)ethylenediamine; Homo sapiens [Puzer 2004]
- 0.0087 mM for benzyloxycarbonyl-Phe-Arg-7-amido-4-methylcoumarin (wild type enzyme); Homo sapiens [Lecaille 2007]
- 0.0096 mM for 2-aminobenzoyl-Lys-Gly-Arg-Ser-Ser-Lys-Gln-N-(2,4-dinitrophenyl)ethylenediamine; Homo sapiens [Puzer 2004]
- 0.0097 mM for 2-aminobenzoyl-Lys-Glu-Arg-Ser-Ser-Lys-Gln-N-(2,4-dinitrophenyl)ethylenediamine; Homo sapiens [Puzer 2004]
- 0.0098 mM for benzyloxycarbonyl-Leu-Arg-7-amido-4-methylcoumarin (mutant enzyme L67Y/A205L); Homo sapiens [Lecaille 2007]
- 0.01 mM for benzyloxycarbonyl-Lys-p-nitrophenyl ester; Rattus norvegicus [Kirschke 1982]
- 0.012 mM for 2-aminobenzoyl-Lys-Ser-Arg-Ser-Ser-Lys-Gln-N-(2,4-dinitrophenyl)ethylenediamine; Homo sapiens [Puzer 2004]
- 0.01242 mM for L-Val-L-Leu-L-Arg-7-amido-4-methylcoumarin (in 50 mM Na2HPO4, pH 6.5, 100 mM NaCl, 5 mM EDTA, 2.5 mM dithiothreitol, at 25°C); Trypanosoma brucei [Costa 2012]
- 0.014 mM for benzyloxycarbonyl-Gly-Pro-Arg-7-amido-4-methylcoumarin (mutant enzyme L67Y/A205L); Homo sapiens [Lecaille 2007]
- 0.0157 mM for benzyloxycarbonyl-Phe-Arg-7-amido-4-methylcoumarin (pH 6.5); Toxoplasma gondii [Huang 2009]
- 0.0176 mM for benzyloxycarbonyl-Arg-Arg-7-amido-4-methylcoumarin (pH 6.5); Toxoplasma gondii [Huang 2009]
- 0.0208 mM for Leu-Trp-Met-Arg-Phe-Ala; Rattus norvegicus [Marks 1987]
- 0.03416 mM for benzyloxycarbonyl-Phe-Arg-4-methylcoumarin 7-amide; Cyprinus carpio [Aranishi 1997]
- 0.035 mM for 2-aminobenzoyl-Lys-Asp-Arg-Ser-Ser-Lys-Gln-N-(2,4-dinitrophenyl)ethylenediamine; Homo sapiens [Puzer 2004]
- 0.04371 mM for Pro-Phe-Arg-4-methylcoumarin 7-amide; Cyprinus carpio [Aranishi 1997]
- 0.069 mM for N-carbobenzoxy-L-phenylalanine-L-arginine 7-amido-4-methylcoumarin (pH 5.5, 37°C); Apostichopus japonicus [Zhu 2008a]
- 0.081 mM for benzyloxycarbonyl-Gly-Pro-Arg-7-amido-4-methylcoumarin (wild type enzyme); Homo sapiens [Lecaille 2007]
- 0.0825 mM for leucine enkephalin; Rattus norvegicus [Marks 1987]
- 0.1096 mM for methionine enkephalin-Arg-Phe; Rattus norvegicus [Marks 1987]
- 0.1417 mM for tert-butyloxycarbonyl-Val-Leu-Lys-4-methylcoumarin 7-amide; Cyprinus carpio [Aranishi 1997]

References:
[Baricos 1988] Baricos, W.H.; Zhou, Y.; Mason, R.W.; Barrett, A.J. Human kidney cathepsins B and L. Characterization and potential role in degradation of glomerular basement membrane (1988), Biochem. J., 252, 301-304.
[McDonald 1988] McDonald, J.K.; Kadkhodayan, S. Cathepsin L: a latent proteinase in guinea pig sperm (1988), Biochem. Biophys. Res. Commun., 151, 827-835.
[Marks 1987] Marks, N.; Berg, M.J. Rat brain cathepsin L: characterization and differentiation from cathepsin B utilizing opioid peptides (1987), Arch. Biochem. Biophys., 259, 131-143.
[Dufour 1987] Dufour, E.; Obled, A.; Valin, C.; Bechet, D.; Ribadeau-Dumas, B.; Huet, J.C. Purification and amino acid sequence of chicken liver cathepsin L (1987), Biochemistry, 26, 5689-5695.
[Mason 1986a] Mason, R.W. Species variants of cathepsin L and their immunological identification (1986), Biochem. J., 240, 285-288.
[Mason 1984] Mason, R.W.; Taylor, M.A.J.; Etherington, D.J. The purification and properties of cathepsin L from rabbit liver (1984), Biochem. J., 217, 209-217.
[Kirschke 1982] Kirschke, H.; Kembhavi, A.A.; Bohley, P.; Barrett, A.J. Action of rat liver cathepsin L on collagen and other substrates (1982), Biochem. J., 201, 376-372.
[Aranishi 1997] Aranishi, F.; Ogata, H.; Hara, K.; Osatomi, K.; Ishihara, T.M. Purification and characterization of cathepsin L from hepatopancreas of carp Cyprinus carpio (1997), Comp. Biochem. Physiol. B, 118, 531-537.
[Nomura 1996] Nomura, T.; Fujishima, A.; Fujisawa, Y. Characterization and crystallization of recombinant human cathepsin L (1996), Biochem. Biophys. Res. Commun., 228, 792-796.
[Yamashita 1990] Yamashita, M.; Konagaya, S. Purification and characterization of cathepsin I from the white muscle of chum salmon, Oncorhynchus keta (1990), Comp. Biochem. Physiol. B, 96, 247-252.
[Al-Jassabi 2000] Al-Jassabi, S. Purification and characterization of cathepsin L from skeletal muscle of the lizard Agama stellio stellio (2000), Biochemistry (Moscow), 65, 959-962.
[Falgueyret 2001] Falgueyret, J.P.; Oballa, R.M.; Okamoto, O.; Wesolowski, G.; Aubin, Y.; Rydzewski, R.M.; Prasit, P.; Riendeau, D.; Rodan, S.B.; Percival, M.D. Novel, nonpeptidic cyanamides as potent and reversible inhibitors of human cathepsins K and L (2001), J. Med. Chem., 44, 94-104.
[Puzer 2004] Puzer, L.; Cotrin, S.S.; Alves, M.F.; Egborge, T.; Araujo, M.S.; Juliano, M.A.; Juliano, L.; Broemme, D.; Carmona, A.K. Comparative substrate specificity analysis of recombinant human cathepsin V and cathepsin L (2004), Arch. Biochem. Biophys., 430, 274-283.
[Liu 2006b] Liu, H.; Yin, L.; Zhang, N.; Li, S.; Ma, C. Purification and characterization of cathepsin L from the muscle of silver carp (Hypophthalmichthys molitrix) (2006), J. Agric. Food Chem., 54, 9584-9591.
[Lecaille 2007] Lecaille, F.; Chowdhury, S.; Purisima, E.; Broemme, D.; Lalmanach, G. The S2 subsites of cathepsins K and L and their contribution to collagen degradation (2007), Protein Sci., 16, 662-670.
[Irie 2008a] Irie, O.; Ehara, T.; Iwasaki, A.; Yokokawa, F.; Sakaki, J.; Hirao, H.; Kanazawa, T.; Teno, N.; Horiuchi, M.; Umemura, I.; Gunji, H.; Masuya, K.; Hitomi, Y.; Iwasaki, G.; Nonomura, K.; Tanabe, K.; Fukaya, H.; Kosaka, T.; Snell, C.R.; Hallett, A. Discovery of selective and nonpeptidic cathepsin S inhibitors (2008), Bioorg. Med. Chem. Lett., 18, 3959-3962.
[Irie 2008b] Irie, O.; Yokokawa, F.; Ehara, T.; Iwasaki, A.; Iwaki, Y.; Hitomi, Y.; Konishi, K.; Kishida, M.; Toyao, A.; Masuya, K.; Gunji, H.; Sakaki, J.; Iwasaki, G.; Hirao, H.; Kanazawa, T.; Tanabe, K.; Kosaka, T.; Hart, T.W.; Hallett, A. 4-Amino-2-cyanopyrimidines: novel scaffold for nonpeptidic cathepsin S inhibitors (2008), Bioorg. Med. Chem. Lett., 18, 4642-4646.
[Irie 2008c] Irie, O.; Kosaka, T.; Kishida, M.; Sakaki, J.; Masuya, K.; Konishi, K.; Yokokawa, F.; Ehara, T.; Iwasaki, A.; Iwaki, Y.; Hitomi, Y.; Toyao, A.; Gunji, H.; Teno, N.; Iwasaki, G.; Hirao, H.; Kanazawa, T.; Tanabe, K.; Hiestand, P.C.; Malcangio, M.; Fox, A.J.; Bevan, S.J.; Yaqoob, M.; Culshaw, A.J.; Hart, T.W.; Hallet, A. Overcoming hERG issues for brain-penetrating cathepsin S inhibitors: 2-cyanopyrimidines. Part 2 (2008), Bioorg. Med. Chem. Lett., 18, 5280-5284.
[Zhu 2008a] Zhu, B.W.; Zhao, L.L.; Sun, L.M.; Li, D.M.; Murata, Y.; Yu, L.; Zhang, L. Purification and characterization of a cathepsin L-like enzyme from the body wall of the sea cucumber Stichopus japonicus (2008), Biosci. Biotechnol. Biochem., 72, 1430-1437.
[Beavers 2008] Beavers, M.P.; Myers, M.C.; Shah, P.P.; Purvis, J.E.; Diamond, S.L.; Cooperman, B.S.; Huryn, D.M.; Smith, A.B. Molecular docking of cathepsin L inhibitors in the binding site of papain (2008), J. Chem. Inf. Model., 48, 1464-1472.
[Irie 2008d] Irie, O.; Kosaka, T.; Ehara, T.; Yokokawa, F.; Kanazawa, T.; Hirao, H.; Iwasaki, A.; Sakaki, J.; Teno, N.; Hitomi, Y.; Iwasaki, G.; Fukaya, H.; Nonomura, K.; Tanabe, K.; Koizumi, S.; Uchiyama, N.; Bevan, S.J.; Malcangio, M.; Gentry, C.; Fox, A.J.; Yaqoob, M.; Culshaw, A.J.; Allan Hallett, A.J. Discovery of orally bioavailable cathepsin S inhibitors for the reversal of neuropathic pain (2008), J. Med. Chem., 51, 5502-5505.
[Huang 2009] Huang, R.; Que, X.; Hirata, K.; Brinen, L.S.; Lee, J.H.; Hansell, E.; Engel, J.; Sajid, M.; Reed, S. The cathepsin L of Toxoplasma gondii (TgCPL) and its endogenous macromolecular inhibitor, toxostatin (2009), Mol. Biochem. Parasitol., 164, 86-94.
[Costa 2012] Costa, T.F.; Reis, F.C.; Lima, A.P. Substrate inhibition and allosteric regulation by heparan sulfate of Trypanosoma brucei cathepsin L (2012), Biochim. Biophys. Acta, 1824, 493-501.
[Adams-Cioaba 2011] Adams-Cioaba, M.A.; Krupa, J.C.; Xu, C.; Mort, J.S.; Min, J. Structural basis for the recognition and cleavage of histone H3 by cathepsin L (2011), Nat. Commun., 2, 197.
[Legowska 2014] Legowska, M.; Wysocka, M.; Burster, T.; Pikula, M.; Rolka, K.; Lesner, A. Ultrasensitive internally quenched substrates of human cathepsin L (2014), Anal. Biochem., 466, 30-37.
[Ramalho 2014] Ramalho, S.D.; De Sousa, L.R.; Nebo, L.; Maganhi, S.H.; Caracelli, I.; Zukerman-Schpector, J.; Lima, M.I.; Alves, M.F.; Da Silva, M.F.; Fernandes, J.B.; Vieira, P.C. Triterpenoids as novel natural inhibitors of human cathepsin L (2014), Chem. Biodivers., 11, 1354-1363.
[Steverding 2012] Steverding, D.; Sexton, D.W.; Wang, X.; Gehrke, S.S.; Wagner, G.K.; Caffrey, C.R. Trypanosoma brucei: chemical evidence that cathepsin L is essential for survival and a relevant drug target (2012), Int. J. Parasitol., 42, 481-488.
[Jefferson 2016] Jefferson, T.; McShan, D.; Warfield, J.; Ogungbe, I.V. Screening and identification of inhibitors of Trypanosoma brucei cathepsin L with antitrypanosomal activity (2016), Chem. Biol. Drug Des., 87, 154-158 .
[Ma 2019] Ma, C.; Liang, K.; Tang, L.; He, S.; Liu, X.; He, M.; Li, Y. Identification and characteristics of a cathepsin L-like cysteine protease from Clonorchis sinensis (2019), Parasitol. Res., 118, 829-835 .